Reaction: H2O + Benzoyl-CoA <-> Coenzyme A + Benzoate (SABIO-RK)
MetaCyc Reaction: RXN-2005

Arthrobacter sp.: 4-hydroxybenzoyl-CoA thioesterase (EC 3.1.2.23), fcbC (Q04416). Source: Characterization of the 4-hydroxybenzoyl-coenzyme A thioesterase from Arthrobacter sp. strain SU (PMID 12732540).
  - H2O + Benzoyl-CoA => Benzoate + Coenzyme A; rate law Michaelis-Menten; recombinant; pH 7.5, 25 °C; Km(Benzoyl-CoA) 0.000243 ± 1.6e-05 M, kcat 1.86 ± 0.06 s^-1, kcat/Km(Benzoyl-CoA) 7600 M^-1 s^-1
Bacillus halodurans: 4-hydroxybenzoyl-CoA thioesterase (EC 3.1.2.23), BH1999 (Q9KBC9). Source: The BH1999 protein of Bacillus halodurans C-125 is gentisyl-coenzyme A thioesterase (PMID 14702308).
  - Benzoyl-CoA + H2O => Coenzyme A + Benzoate; rate law Michaelis-Menten; recombinant; pH 7.5, 25 °C; Km(Benzoyl-CoA) 0.00033 ± 4e-05 M, concentration(unknown compound) 4.2e-07 M, kcat 0.068 ± 0.003 s^-1, kcat/Km(Benzoyl-CoA) 210 M^-1 s^-1
Penicillium brevicompactum: Carboxylic ester hydrolases (EC 3.1.1), mpaH' (A0A0B5LB55). Source: Compartmentalized biosynthesis of mycophenolic acid (PMID 31209052).
  - Benzoyl-CoA + H2O => Coenzyme A + Benzoate
Pseudomonas sp.: 4-hydroxybenzoyl-CoA thioesterase (EC 3.1.2.23).
  - H2O + Benzoyl-CoA => Benzoate + Coenzyme A; rate law Michaelis-Menten; recombinant; pH 7.5, 25 °C; kcat 0.26 ± 0.03 s^-1, concentration(Benzoyl-CoA) 5e-05 to 0.0005 M, Km(Benzoyl-CoA) 0.0002 ± 1e-05 M, concentration(unknown compound) 2.4e-06 M, kcat/Km(Benzoyl-CoA) 1300 M^-1 s^-1
Pseudomonas sp.: 4-hydroxybenzoyl-CoA thioesterase (EC 3.1.2.23), P56653. Source: Structure-activity analysis of base and enzyme-catalyzed 4-hydroxybenzoyl coenzyme A hydrolysis (PMID 16962159).
  - Benzoyl-CoA + H2O => Benzoate + Coenzyme A; rate law Michaelis-Menten; recombinant; pH 7.5, 25 °C; kcat 1 ± 0.03 s^-1, concentration(unknown compound) 2.2e-06 M, kcat/Km(Benzoyl-CoA) 2000 M^-1 s^-1, Km(Benzoyl-CoA) 0.00051 ± 3e-05 M
  - H2O + Benzoyl-CoA => Coenzyme A + Benzoate